Reaction: 7 diphosphate + all-trans-decaprenyl diphosphate = (2E,6E)-farnesyl diphosphate + 7 isopentenyl diphosphate
Mass and charge balanced.
Compounds:
- diphosphate (MNXM11; chebi:33019), HO7P2, charge -3, SMILES [H]OP(=O)([O-])OP(=O)([O-])[O-]
- all-trans-decaprenyl diphosphate (MNXM1371339; chebi:60721), C50H81O7P2, charge -3, SMILES CC(C)=CCC/C(C)=C/CC/C(C)=C/CC/C(C)=C/CC/C(C)=C/CC/C(C)=C/CC/C(C)=C/CC/C(C)=C/CC/C(C)=C/CC/C(C)=C/COP(=O)([O-])OP(=O)([O-])[O-]
- (2E,6E)-farnesyl diphosphate (MNXM1363833; chebi:175763), C15H25O7P2, charge -3, SMILES CC(C)=CCC/C(C)=C/CC/C(C)=C/COP(=O)([O-])OP(=O)([O-])[O-]
- isopentenyl diphosphate (MNXM83; chebi:128769), C5H9O7P2, charge -3, SMILES C=C(C)CCOP(=O)([O-])OP(=O)([O-])[O-]

The same reaction in each source database:
- MetaCyc: (2E,6E)-farnesyl diphosphate + 7 3-methylbut-3-en-1-yl diphosphate => all-trans-decaprenyl diphosphate + 7 diphosphate
- Rhea: 7 isopentenyl diphosphate + (2E,6E)-farnesyl diphosphate = all-trans-decaprenyl diphosphate + 7 diphosphate
- ModelSEED: 7 Isopentenyldiphosphate + Farnesyldiphosphate = 7 PPi + 7 H+ + all-trans-Decaprenyl diphosphate
- VMH: 7 Isopentenyl diphosphate + Farnesyl diphosphate => 7 Diphosphate + all trans Decaprenyl diphosphate

Names: (2E,6E)-farnesyl-diphosphate:isopentenyl-diphosphate farnesyltranstransferase (adding 7 isopentenyl units); all-trans-decaprenyl-diphosphate synthase
EC numbers: 2.5.1.91 (all-trans-decaprenyl-diphosphate synthase)
Source identifiers: MetaCyc RXN-9106, Rhea 27802, ModelSEED rxn39932, VMH DPPS
MetaNetX MNXR198576
